Target: GPR37L1
Organism: Homo sapiens
Identifier: O60883
Protein name: G protein-coupled receptor 37-like 1

Regulation collected from pathway and interaction resources:
PSAP (Prosaposin) activates GPR37L1 [CellChatDB, CellPhoneDB, CellTalkDB, EMBRACE, Fantom5, Guide2Pharma, HPMR, ICELLNET, Ramilowski2015, Reactome, connectomeDB2020, iTALK, scConnect; PMID 2369059423690590, 23690594]

Intercellular roles and location: cell surface, extracellular, intracellular, plasma membrane, plasma membrane transmembrane, receptor, transmembrane